Quercetin degradation in Rattus norvegicus (Rat)

Class: Flavonoid metabolism

Member: Pirin, gene Pir, UniProt Q5M827, EC 1.13.11.24
  quercetin + O2 = 2-(3,4-dihydroxybenzoyloxy)-4,6-dihydroxybenzoate + CO [RHEA:15381]
  Cofactors: Fe cation
  Location: Nucleus. Cytoplasm
